L-arginine biosynthesis in Mycobacteroides abscessus (strain ATCC 19977 / DSM 44196 / CCUG 20993 / CIP 104536 / JCM 13569 / NCTC 13031 / TMC 1543 / L948) (Mycobacterium abscessus)

Class: Amino-acid biosynthesis

Sub-pathway: L-arginine from L-ornithine and carbamoyl phosphate
Step 3 of 3: Argininosuccinate lyase, gene argH (MAB_2343), UniProt B1MB03, EC 4.3.2.1
  2-(N(omega)-L-arginino)succinate = fumarate + L-arginine [RHEA:24020]
  Location: Cytoplasm
  Evidence for the pathway: by sequence model

Sub-pathway: N(2)-acetyl-L-ornithine from L-glutamate
Step 3 of 4: N-acetyl-gamma-glutamyl-phosphate reductase, gene argC (MAB_2336), UniProt B1MAZ6, EC 1.2.1.38
  N-acetyl-L-glutamate 5-semialdehyde + phosphate + NADP(+) = N-acetyl-L-glutamyl 5-phosphate + NADPH + H(+) [RHEA:21588]
  Location: Cytoplasm
  Evidence for the pathway: by sequence model
